esculetin biosynthesis

Organism: Arabidopsis thaliana
Source: AraCyc PMN 17

Identifier: PWY-5349
Pathway class: Coumarin Biosynthesis
Linked pathways: caffeate -> free phenylpropanoid acid biosynthesis
References: PMID 13806518

Summary:
ARACYC The presence of this pathway in Arabidopsis has been inferred based on the observation of esculetin in Arabidopsis metabolite profiles (Sumner L, personal communication). METACYC Esculetin is a common coumarin that may form nonenzymatically from caffeic acid[PMID 13806518]. Nevertheless, enzymatic catalysis has been observed with a phenolase from Saxifraga stolonifera. Further involvement of enzymes beyond phenolase has not been determined. The isomerization reactions are likely spontaneous, while involvement of enzymes in hydroxylation and dehydroxylation reactions remains uncertain. As neither caffeate or esculetin have been reported from S. stolonifera, this pathway is likely relevant only for other plant species.

Reactions in order:
1. (E)-caffeoyl-CoA + 2-oxoglutarate + dioxygen => 2,4,6-trihydroxycinnamoyl-CoA + succinate + CO2 (EC 1.14.11; RXN-16762)
   no enzyme is linked to this step in the database
2. 2,4,6-trihydroxycinnamoyl-CoA => esculetin + coenzyme A (RXN-16763; spontaneous)
